Arhgef11 (MGI:MGI:2441869)
Organism: Mus musculus
Type: Gene Ontology causal activity model

Annotated activities:
- Arhgef11 has G protein-coupled receptor binding [sequence orthology: GO_REF:0000008]
- Arhgef11 acts causally upstream of or within G protein-coupled receptor signaling pathway [sequence orthology: GO_REF:0000008]
Other statements:
- Arhgef11 (located in cytoplasm) [sequence orthology: GO_REF:0000008]